Equation: 8-amino-3,8-dideoxy-alpha-D-manno-octulosonate + CTP = CMP-8-amino-3,8-dideoxy-alpha-D-manno-oct-2-ulosonate + diphosphate
Left side:
- 8-amino-3,8-dideoxy-alpha-D-manno-octulosonate [8-amino-3,8-dideoxy-α-D-manno-oct-2-ulosonic acid zwitterion]: CHEBI:87091; formula C8H15NO7, charge 0; SMILES [NH3+]C[C@@H](O)[C@H]1O[C@@](O)(C(=O)[O-])C[C@@H](O)[C@H]1O
- CTP [CTP(4−)]: CHEBI:37563; formula C9H12N3O14P3, charge -4; SMILES Nc1ccn([C@@H]2O[C@H](COP(=O)([O-])OP(=O)([O-])OP(=O)([O-])[O-])[C@@H](O)[C@H]2O)c(=O)n1
Right side:
- CMP-8-amino-3,8-dideoxy-alpha-D-manno-oct-2-ulosonate [CMP-8-amino-3,8-dideoxy-α-D-manno-oct-2-ulosonate(1−)]: CHEBI:91089; formula C17H26N4O14P, charge -1; SMILES Nc1ccn([C@@H]2O[C@H](COP(=O)([O-])O[C@]3(C(=O)[O-])C[C@@H](O)[C@@H](O)[C@@H]([C@H](O)C[NH3+])O3)[C@@H](O)[C@H]2O)c(=O)n1
- diphosphate [diphosphate(3−)]: CHEBI:33019; formula HO7P2, charge -3; SMILES O=P([O-])([O-])OP(=O)([O-])O
Reaction SMILES (left to right): [H][C@]1([C@H](O)C[NH3+])O[C@@](O)(C(=O)[O-])C[C@@H](O)[C@H]1O.NC1=NC(=O)N([C@@H]2O[C@H](COP(=O)([O-])OP(=O)([O-])OP(=O)([O-])[O-])[C@@H](O)[C@H]2O)C=C1>>[H][C@]1([C@H](O)C[NH3+])O[C@@](OP(=O)([O-])OC[C@H]2O[C@@H](N3C=CC(N)=NC3=O)[C@H](O)[C@@H]2O)(C(=O)[O-])C[C@@H](O)[C@H]1O.O=P([O-])([O-])OP(=O)([O-])O
Status: approved, chemically balanced.

Enzymes curated in Swiss-Prot (19 proteins, 19 organisms):
- Shewanella oneidensis (strain ATCC 700550 / JCM 31522 / CIP 106686 / LMG 19005 / NCIMB 14063 / MR-1): kdsB (Q8EEA9; experimental; PMID:23413030)
- Shewanella amazonensis (strain ATCC BAA-1098 / SB2B): kdsB (A1S639; by sequence model)
- Shewanella baltica (strain OS155 / ATCC BAA-1091): kdsB (A3D555; by sequence model)
- Shewanella baltica (strain OS185): kdsB (A6WNW2; by sequence model)
- Shewanella baltica (strain OS195): kdsB (A9L3N6; by sequence model)
- Shewanella baltica (strain OS223): kdsB (B8E9F5; by sequence model)
- Shewanella denitrificans (strain OS217 / ATCC BAA-1090 / DSM 15013): kdsB (Q12MB0; by sequence model)
- Shewanella frigidimarina (strain NCIMB 400): kdsB (Q083F6; by sequence model)
- Shewanella halifaxensis (strain HAW-EB4): kdsB (B0TVJ0; by sequence model)
- Shewanella loihica (strain ATCC BAA-1088 / PV-4): kdsB (A3QE24; by sequence model)
- Shewanella pealeana (strain ATCC 700345 / ANG-SQ1): kdsB (A8H420; by sequence model)
- Shewanella piezotolerans (strain WP3 / JCM 13877): kdsB (B8CMP6; by sequence model)
- Shewanella putrefaciens (strain CN-32 / ATCC BAA-453): kdsB (A4Y7B5; by sequence model)
- Shewanella sediminis (strain HAW-EB3): kdsB (A8FW10; by sequence model)
- Shewanella sp. (strain ANA-3): kdsB (A0KWG8; by sequence model)
- Shewanella sp. (strain MR-4): kdsB (Q0HJ42; by sequence model)
- Shewanella sp. (strain MR-7): kdsB (Q0HUU0; by sequence model)
- Shewanella sp. (strain W3-18-1): kdsB (A1RJ74; by sequence model)
- Shewanella woodyi (strain ATCC 51908 / MS32): kdsB (B1KDR7; by sequence model)

Literature: PMID:23413030

Enzyme classification: EC 2.7.7.90, 8-amino-3,8-dideoxy-manno-octulosonate cytidylyltransferase
Cross-references: MetaCyc RXN-16748
Rhea entry RHEA:49284.
